# C1y-C2x:O2x-*:C1x+C1z-C1x+C2y; C1z-C2y:O2x-*:C1y+C1y+C1z-C1y+C2x+C1z
KEGG reaction class RC01147 (atom-type changes at the reaction centre, the different atoms and the matched atoms)

[Substrate-product pairs]
* Pregna-4,9(11)-diene-3,20-dione / 9,11alpha-Epoxypregn-4-ene-3,20-dione

[Reactions]
* Pregna-4,9(11)-diene-3,20-dione + Reduced acceptor + Oxygen <=> 9,11alpha-Epoxypregn-4-ene-3,20-dione + Acceptor + H2O (R04392)
